# CDH4
Type: protein
Organism: Homo sapiens
Identifier: P55283
Protein name: Cadherin-4

Targets:
1. CDH4 up-regulates the activity of RAC1. PMID 18701479
2. CDH4 represses the expression of CDH15 (indirect). PMID 18701479
3. CDH4 represses the expression of CDH2 (indirect). PMID 18701479
4. CDH4 up-regulates the activity of CTNNB1 by binding. PMID 21255999